Anileridine (USP/INN)
KEGG drug D02941

Properties
  Formula: C22H28N2O2
  Exact mass: 352.2151
  Mol weight: 352.47

Efficacy
  Analgesic (narcotic), Opioid receptor agonist

Targets
  OPRM1

Pathways of the targets
  Neuroactive ligand-receptor interaction (hsa04080)

Class
  Neuropsychiatric agent
  DG02030  Anesthetics
  DG02027  General anesthetics
  DG02026  Opioid anesthetics
  Analgesic
  DG01984  Opioid analgesics

Classification
  Anatomical Therapeutic Chemical (ATC) classification > N NERVOUS SYSTEM > N01 ANESTHETICS > N01A ANESTHETICS, GENERAL > N01AH Opioid anesthetics > N01AH05 Anileridine
  Drug groups > Neuropsychiatric agent > DG02030  Anesthetics > DG02027  General anesthetics > DG02026  Opioid anesthetics > DG00794  Anileridine
  Drug groups > Analgesic > DG01984  Opioid analgesics > DG00794  Anileridine
  Target-based classification of drugs > G Protein-coupled receptors > Rhodopsin family > Opioid > OPRM1
  Narcotics and psychotropics in Japan [br08308.html] > Narcotics by Control Act Article 2 Table 1 (76 substances)

Comment
  Phenylpiperidine derivative
  ATC code: N01AH05
  Chemical structure group: DG00794

Cross-references
  CAS: 144-14-9
  PubChem: 17397098
  LigandBox: D02941
  NIKKAJI: J5.827K
